Organism: not recorded

Reactions catalysed:
1-alkyl-2-acylglycerol + CDP-ethanolamine => 1-alkyl-2-acylglycerol 3 phosphoethanolamine(18:0/20:4) + Cytidine monophosphate

Enzyme or complex: Choline/ethanolaminephosphotransferase 1 (Selenoprotein I, Selenoi, UniProt A0A0G2K763)